Regulon: NmlR regulon
Species: Bradyrhizobium japonicum USDA 110
Database: RegPrecise 3
Biological process: Carbonyl stress response
Effector: Diamide
Regulator family: MerR
Regulator locus tag: bll4578
Regulog: NmlR - Rhizobiales
Regulator type: Transcription factor
Regulation mode: activator
Size: 2 genes in 1 operons
Method: comparative genomics reconstruction; positions are relative to the first gene's start codon

Regulated operons:
- nmlR-pcaC. Site: CTTAGAGTGCGCTCGAAG at -56 (score 6). Genes: nmlR (bll4578): Carbonyl stress transcriptional regulator, MerR family; pcaC (bsl4577): 4-carboxymuconolactone decarboxylase (EC 4.1.1.44).
